Pathway: lipoprotein biosynthesis (signal peptide cleavage)
Organism: Streptococcus thermophilus (strain ATCC BAA-250 / LMG 18311)

Class: Protein modification

Member: Lipoprotein signal peptidase, gene lspA (stu0521), UniProt Q5M5G2, EC 3.4.23.36
  Release of signal peptides from bacterial membrane prolipoproteins. Hydrolyzes -Xaa-Yaa-Zaa-|-(S,diacylglyceryl)Cys-, in which Xaa is hydrophobic (preferably Leu), and Yaa (Ala or Ser) and Zaa (Gly or Ala) have small, neutral side chains.
  Location: Cell membrane; Multi-pass membrane protein
  Function: This protein specifically catalyzes the removal of signal peptides from prolipoproteins.
  Evidence for the pathway: by sequence model
